Phosphoenolpyruvate carboxykinase [ATP] (pckA, b3403, UniProt P22259); also called PEP carboxykinase, PEPCK, Phosphoenolpyruvate carboxylase

Organism: Escherichia coli K-12 MG1655
EC: 4.1.1.49
Location: Cytoplasm
General function: Involved in phosphoenolpyruvate carboxykinase (ATP) activity
Specific function: ATP + oxaloacetate = ADP + phosphoenolpyruvate + CO(2)

Metabolites:
Adenosine triphosphate; ADP; Carbon dioxide; Oxalacetic acid; Phosphoenolpyruvic acid

Gene Ontology:
Function: adenyl nucleotide binding; adenyl ribonucleotide binding; ATP binding; binding; carbon-carbon lyase activity; carboxy-lyase activity; catalytic activity; lyase activity; nucleoside binding; nucleotide binding; phosphoenolpyruvate carboxykinase (ATP) activity; phosphoenolpyruvate carboxykinase activity; purine nucleoside binding; purine nucleotide binding
Process: alcohol metabolic process; gluconeogenesis; glucose metabolic process; hexose metabolic process; metabolic process; monosaccharide metabolic process; small molecule metabolic process

References:
PMID 9278503, PMID 16738553, PMID 7883719, PMID 9298646, PMID 8609605, PMID 1701430, PMID 6292200, PMID 8577250, PMID 9406547, PMID 8599762, PMID 18723842